Pathway figure: ABCC4 function in SHH signaling
Paper: An ABC transporter drives the Sonic Hedgehog pathway contributing to medulloblastoma pathogenesis. Juwina Wijaya, et al. Cancer Res. ;80(7):1524-1537. PMC7416697, F7
Automatic matches of the figure's words to Homo sapiens gene names (unchecked): GLI2, SUFU, SMO, PTCH1, GLI3, SHH, GLI1

Caption: (A) In the absence of SHH agonist, PTCH prevents SMO activation and GPR161 is retained at primary cilia where it regulates cAMP level. GLI2/3 is phosphorylated by PKA at inhibitory sites and proteolytically cleaved to act as a transcriptional repressor. ABCC4 is a plasma membrane, ATP-dependent cAMP efflux transporter.(B) When SHH binds to PTCH, SMO is activated where it enters primary cilia and induces GPR161 exit. SUFU and GLI2/3 also translocate to primary cilia, a step necessary for GLI2/3 conversion to transcriptional activator. It is unknown whether PKA activating phosphorylation on GLI2/3 occurs prior or after ciliary enrichment. When SHH pathway is active, ABCC4 is upregulated where it regulates membrane cAMP pool and PKA activity. ABCC4 acts as a restrain to allow for just enough PKA to be active to phosphorylate key SHH proteins such as GLI2/3 at specific sites required to ensure proper propagation of signaling. These PKA sites are distinct from that of (A).(C) In the absence of ABCC4, cAMP accumulates at the plasma membrane, GPR161 ciliary exit is delayed and PKA becomes over-activated. These results in GLI3-FL destabilization, leading the reduced GLI1 level. Over-activated PKA can also alter the phosphorylation codes in GLI2/3 and SUFU that are distinct from (B).
